MNXR187960: reaction in the MetaNetX namespace

Reaction: O-(S-19-(4-hydroxyphenyl)-nonadecanoylpantetheine-4'-phosphoryl)serine residue (MNXM1091426) + H2O (WATER) = 19-(4-hydroxyphenyl)nonadecanoate (MNXM162734) + ACP (MNXM740696)
Not balanced or not checked.
Compounds:
- O-(S-19-(4-hydroxyphenyl)-nonadecanoylpantetheine-4'-phosphoryl)serine residue (MNXM1091426; chebi:133301), C39H65N3O10PS*2, charge -1, SMILES [*]N[C@@H](COP(=O)([O-])OCC(C)(C)[C@@H](O)C(=O)NCCC(=O)NCCSC(=O)CCCCCCCCCCCCCCCCCCC1=CC=C(O)C=C1)C([*])=O
- H2O (WATER; mnx:WATER), H2O, charge 0, SMILES [H]O[H]
- 19-(4-hydroxyphenyl)nonadecanoate (MNXM162734; chebi:91236), C25H41O3, charge -1, SMILES O=C([O-])CCCCCCCCCCCCCCCCCCC1=CC=C(O)C=C1
- ACP (MNXM740696; seedM:cpd11493)

The same reaction in each source database:
- ModelSEED rxn48373: H2O + 4-hydroxyphenylnonadecanoyl-PKS15 = H+ + ACP + 19-(4-hydroxyphenyl)nonadecanoate
